Gjb4
Organism: Mus musculus
Protein name: Gap junction beta-4 protein

Ligands in cell-cell communication lists:
1. Calcium: listed by MEBOCOST; metabolite channel
2. Gjb4 (Gap junction beta-4 protein): listed by NeuronChatDB; Gap-junction-protein